# T-box(Gly) regulon

Organism: Lactobacillus plantarum WCFS1
Source: RegPrecise 3
Regulator type: RNA regulatory element
Size: 2 genes in 1 operons
Method: comparative genomics reconstruction; positions are relative to the first gene's start codon

Regulated operons:
Operon glyQ-glyS
  Element: TAGTTAAGTGTTGAT... at -283 (score 65.8)
  glyQ (lp_1965): Glycyl-tRNA synthetase alpha chain (EC 6.1.1.14)
  glyS (lp_1964): Glycyl-tRNA synthetase beta chain (EC 6.1.1.14)

Biological process: Amino acid metabolism
Effector: Gly-tRNA
Regulator family: RF00230
Regulog: T-box(Gly) - Lactobacillaceae
